AKT1S1+DEPTOR+MLST8+MTOR+RPTOR+TELO2+TTI1
Organism: Homo sapiens
Identifier: complex of O43156_P42345_Q8N122_Q8TB45_Q96B36_Q9BVC4_Q9Y4R8

Regulation collected from pathway and interaction resources:
- Signalling regulators without a cited paper, each activates AKT1S1+DEPTOR+MLST8+MTOR+RPTOR+TELO2+TTI1: RHEB, RRAGA+RRAGB+RRAGC+RRAGD [KEGG-MEDICUS]

Intercellular roles and location: intracellular